Participants:
- 1,2-di-(9Z-octadecenoyl)-sn-glycerol [1,2-dioleoyl-sn-glycerol]: CHEBI:52333; formula C39H72O5, charge 0; SMILES CCCCCCCC/C=C\CCCCCCCC(=O)OC[C@H](CO)OC(=O)CCCCCCC/C=C\CCCCCCCC
- octadecanoyl-CoA [stearoyl-CoA(4−)]: CHEBI:57394; formula C39H66N7O17P3S, charge -4; SMILES CCCCCCCCCCCCCCCCCC(=O)SCCNC(=O)CCNC(=O)[C@H](O)C(C)(C)COP(=O)([O-])OP(=O)([O-])OC[C@H]1O[C@@H](n2cnc3c(N)ncnc32)[C@H](O)[C@@H]1OP(=O)([O-])[O-]
- 1,2-di-(9Z)-octadecenoyl-3-octadecanoyl-sn-glycerol [1,2-dioleoyl-3-stearoyl-sn-glycerol]: CHEBI:77686; formula C57H106O6, charge 0; SMILES CCCCCCCC/C=C\CCCCCCCC(=O)OC[C@H](COC(=O)CCCCCCCCCCCCCCCCC)OC(=O)CCCCCCC/C=C\CCCCCCCC
- CoA [coenzyme A(4−)]: CHEBI:57287; formula C21H32N7O16P3S, charge -4; SMILES CC(C)(COP(=O)([O-])OP(=O)([O-])OC[C@H]1O[C@@H](n2cnc3c(N)ncnc32)[C@H](O)[C@@H]1OP(=O)([O-])[O-])[C@@H](O)C(=O)NCCC(=O)NCCS
Reaction SMILES (left to right): CCCCCCCC/C=C\CCCCCCCC(=O)OC[C@H](CO)OC(=O)CCCCCCC/C=C\CCCCCCCC.CCCCCCCCCCCCCCCCCC(=O)SCCNC(=O)CCNC(=O)[C@H](O)C(C)(C)COP(=O)([O-])OP(=O)([O-])OC[C@H]1O[C@@H](N2C=NC3=C2N=CN=C3N)[C@H](O)[C@@H]1OP(=O)([O-])[O-]>>CCCCCCCC/C=C\CCCCCCCC(=O)OC[C@H](COC(=O)CCCCCCCCCCCCCCCCC)OC(=O)CCCCCCC/C=C\CCCCCCCC.CC(C)(COP(=O)([O-])OP(=O)([O-])OC[C@H]1O[C@@H](N2C=NC3=C2N=CN=C3N)[C@H](O)[C@@H]1OP(=O)([O-])[O-])[C@@H](O)C(=O)NCCC(=O)NCCS
Status: approved, chemically balanced.

Literature: PMID:3422635

These participants make up RHEA:41059: 1,2-di-(9Z-octadecenoyl)-sn-glycerol + octadecanoyl-CoA = 1,2-di-(9Z)-octadecenoyl-3-octadecanoyl-sn-glycerol + CoA
